Organism: Blochmanniella floridana

Sub-pathway: phosphatidylethanolamine from CDP-diacylglycerol
Step 2 of 2: Phosphatidylserine decarboxylase proenzyme, gene psd (Bfl074), UniProt Q7VQP8, EC 4.1.1.65
  a 1,2-diacyl-sn-glycero-3-phospho-L-serine + H(+) = a 1,2-diacyl-sn-glycero-3-phosphoethanolamine + CO2 [RHEA:20828]
  Cofactors: pyruvate
  Location: Cell membrane; Peripheral membrane protein
  Evidence for the pathway: by sequence model

Pathway: phosphatidylethanolamine biosynthesis (phospholipid metabolism) in Blochmanniella floridana.
